Pathway figure: Besides Huntington's disease, does brain-type creatine kinase play a role in other forms of hearing impairment resulting from a common pathological cause?
Paper: Besides Huntington's disease, does brain-type creatine kinase play a role in other forms of hearing impairment resulting from a common pathological cause?. Yow-Sien Lin, et al. Aging (Albany NY). 2011 Jun;3(6):657-662. PMC3164373, F1

Caption: Mitochondrial creatine kinase (CKMT1) phosphorylates creatine (Cr) and converts it to phosphocreatine (PCr), while brain-type creatine kinase (CKB) regenerates ATP from PCr. Because the stereocilia contain no mitochondria, the PCr-CK system plays a critical role in hair bundles of hair cells. Expression of mutant Huntingtin (Htt) in hair cells impairs the functioning of mitochondria, suppresses the expression of CKB, and elevates levels of reactive oxygen species (ROS). Creatine supplementation in HD mice ameliorates the reduced expression of CKB via an unidentified pathway, and subsequently improves the hearing impairment in HD mice.
